D-glycero-D-manno-heptose 7-phosphate biosynthesis in Pelodictyon phaeoclathratiforme (strain DSM 5477 / BU-1)

Class: Carbohydrate biosynthesis

Sub-pathway: D-glycero-alpha-D-manno-heptose 7-phosphate and D-glycero-beta-D-manno-heptose 7-phosphate from sedoheptulose 7-phosphate
Step 1 of 1: Phosphoheptose isomerase, gene gmhA (Ppha_2710), UniProt B4SGD2, EC 5.3.1.28
  2 D-sedoheptulose 7-phosphate = D-glycero-alpha-D-manno-heptose 7-phosphate + D-glycero-beta-D-manno-heptose 7-phosphate [RHEA:27489]
  Cofactors: Zn(2+)
  Location: Cytoplasm
  Function: Catalyzes the isomerization of sedoheptulose 7-phosphate in D-glycero-D-manno-heptose 7-phosphate.
  Evidence for the pathway: by sequence model
